MNXR156530: Lipopolysaccharide with a long O-antigenconsisting of 15 repeat unitsgroup O:47 export

Reaction: Periplasmic lipopolysaccharide group O:47 with a long O antigen polysaccharide (MNXM1092144) [side 1] = Periplasmic lipopolysaccharide group O:47 with a long O antigen polysaccharide (MNXM1092144) [side 2]
Mass and charge balanced. Transport between compartments.

The same reaction in each source database:
- BiGG EX_LPS47__L_e (Lipopolysaccharide with a long O-antigenconsisting of 15 repeat unitsgroup O:47 export): Periplasmic lipopolysaccharide group O:47 with a long O antigen polysaccharide [model boundary] = Periplasmic lipopolysaccharide group O:47 with a long O antigen polysaccharide [extracellular]
- BiGG LPS47TL (Lipopolysaccharide with long O-antigen consisting of 25 repeat units group O:47 lpt translocase via ATP binding cassette): Periplasmic lipopolysaccharide group O:47 with a long O antigen polysaccharide [extracellular] = Periplasmic lipopolysaccharide group O:47 with a long O antigen polysaccharide [periplasm]
